Gluten-reactive and transglutaminase 2 reactive B cell receptors, generation leads to Gluten reactive adaptive T-cells with antigen presenting cells, co-localization
Key event relationship 3384, AOP-Wiki
Upstream event: Gluten-reactive and transglutaminase 2 reactive B cell receptors, generation
Downstream event: Gluten reactive adaptive T-cells with antigen presenting cells, co-localization

Taxa (evidence): human (high)
Life stages: All life stages (high)
Sex: Unspecific (high)

Part of:
- Gluten-driven immune activation leading to celiac disease in genetically predisposed individuals (AOP 524)

Description:
B cells develop from stem cells in the bone marrow after which they migrate to secondary lymphoid structures (Goodnow et al., 1991; Su et al., 2010). A crucial step in B cell development is the generation of a highly diverse B cell receptor repertoire (Tonegawa, 1983). This is a stochastic process and occurs through rearrangement of the heavy and light immunoglobulin genes, ensuring the generation of an antibody repertoire capable of recognizing a vast number of different antigens (Schatz et al., 1989; Nussenzweig & Nussenzweig, 2010). The generated immunoglobulins are clonally expressed: i.e., every mature B cell expresses a unique immunoglobulin (Bassing et al., 2002). During this process, B cell receptors reactive with both gluten and TG2 will likely also be generated (Vader et al., 2002; Koning, 2005). However, for activation of B cells, activated CD4 T cells are required that are specific for the same antigens (Toellner et al., 2002; Chiba et al., 2011). For this to occur, the B cells must migrate to the lymphoid structures where the initiation of gluten-specific T cell responses takes place (Banchereau et al., 2000; Maki et al., 2003).

Evidence collection:
Evidence was collected through a combination of literature searches and expert consultations. Experts contributed by reviewing drafted material asynchronously and participating in online discussions to refine the evidence base. Additionally, they provided key articles relevant to the topic, which served as a foundation for further literature searches in Scopus, PubMed, and Google Scholar. Keywords were tailored to each key event (KE) and key event relationship (KER) to ensure comprehensive coverage of relevant studies. The collected literature was systematically categorized in an Excel spreadsheet based on its relevance to specific KEs and KERs within the AOP. This approach facilitated the organization of data supporting different aspects of the pathway.

Biological plausibility:
A key concept within the field of immunology is the notion that adaptive responses are initiated in organized lymphoid structures. It is well established that B cell development and immunoglobulin rearrangement leading to cell surface expression of immunoglobulins occurs in the bone marrow, after which the B cells exit the bone marrow and recirculate between the blood and secondary lymphoid tissues. Within the lymphoid tissue, the B cells are organized in primary lymphoid follicles. Upon exposure to specific antigen, B cells can differentiate and develop into both antibody-secreting plasma cells and memory B cells. This requires interaction with antigen-specific T cells in the T cell area of the lymphoid structures (Goodnow et al., 1991; Tonegawa, 1983; Bassing et al., 2002).

Empirical evidence:
This concept has been verified in animal models and there is extensive evidence that this concept is valid in humans as well (Banchereau et al., 2000; Steinman, 2007). Gluten-specific antibodies are commonly found in both healthy controls and celiac disease patients. Antibodies specific for deamidated gluten and TG2 are typically observed in celiac disease patients but not in healthy controls (Lundin et al., 2003; Vader et al., 2002).

Uncertainties and inconsistencies:
In a small percentage of celiac disease patients, antibodies specific for TG2 are not present (Dieterich et al., 1997; Meresse et al., 2004).

Known modulating factors:
There are no known modulating factors.
Modulating Factor (MF) | MF Specification | Effect(s) on the KER | Reference(s)
| | |

Response-response relationship:
The migration of naïve gluten-reactive and TG2-reactive B cells to lymphoid structures in the gastrointestinal tract is a crucial event in the initiation of adaptive immune responses in celiac disease. After encountering gluten and TG2, these B cells migrate to lymphoid structures where they can interact with antigen-specific T cells, leading to activation and differentiation into plasma cells capable of secreting antibodies (Lundin et al., 1993; Molberg et al., 1997; Tollefsen et al., 2006). This process is essential for the subsequent production of antibodies, including those specific to deamidated gluten and TG2, which are hallmark features of celiac disease (Qiao et al., 2011; Vader et al., 2003).

Time scale:
Adaptive immune responses develop over a timeframe of days, in which the migration of B cells to secondary lymphoid organs is a crucial first step, followed by encounter with antigen-specific T cells (Cyster & Schwab, 2012; Nutt et al., 2015).

Taxonomic applicability:
The KER on the migration of naïve gluten-reactive and TG2-reactive B cells to lymphoid structures in the gastrointestinal tract is most relevant to humans, particularly those with the genetic predisposition of HLA-DQ2/DQ8, which is commonly associated with celiac disease (Sollid et al., 1989; Vader et al., 2002). It is particularly applicable during childhood and adulthood, as immune responses to gluten exposure are most pronounced in these life stages, with less prominent mechanisms observed in early infancy (Meresse et al., 2004; Qiao et al., 2011). While this KER applies to both sexes, it is important to note that females are more likely to be affected by celiac disease, and sex-based differences in immune response can influence clinical outcomes (Dieterich, 1997; Lundin et al., 1993).

References:
- Bassing, C. H., et al. (2002). The mechanisms of antigen receptor diversity in B cells. Nature Reviews Immunology, 2(7), 452-460.
- Bassing, C. H., Swat, W., & Alt, F. W. (2002). The mechanism and regulation of V(D)J recombination. Cell, 109(2), S45-S55.
- Banchereau, J., Steinman, R. M., & Kapsenberg, M. L. (2000). Dendritic cells and the control of immunity. Nature Immunology, 1(3), 248-249.
- Banchereau, J., et al. (2000). The differential regulation of dendritic cells and the induction of immune responses. Nature Immunology, 1(4), 253-258.
- Chiba, T., et al. (2011). Role of CD4+ T cells in the pathogenesis of celiac disease. Journal of Immunology, 186(11), 6212-6219.
- Dieterich, W., Ehnis, T., & Bauer, M. (1997). Identification of tissue transglutaminase as the autoantigen of celiac disease. Nature Medicine, 3(7), 797-801.
- Dieterich, W. (1997). Celiac disease: immunopathogenesis and clinical features. Journal of Immunology, 158(7), 3244-3250.
- Cyster, J. G., & Schwab, S. R. (2012). Chemokines and cell migration in secondary lymphoid organs. Nature Immunology, 13(9), 759-767.
- Goodnow, C. C., et al. (1991). Clonal deletion and antigen receptor editing in B lymphocytes. Nature, 350(6317), 429-436.
- Goodnow, C. C., Crosbie, J., Adelstein, S., & Lavoie, T. (1991). Induction of self-tolerance in mature peripheral B lymphocytes. Nature, 352(6338), 677-680.
- Koning, F. (2005). Gluten sensitivity and its immunology. Current Opinion in Immunology, 17(6), 543-548.
- Lundin, K. E., Kallberg, H., & Lönnroth, I. (1993). T-cell responses to gliadin in celiac disease. Scandinavian Journal of Gastroenterology, 28(11), 980-985.
- Lundin, K. E., et al. (1993). The role of T cells in celiac disease. Gastroenterology, 105(4), 1021-1029. https://doi.org/10.1016/0016-5085(93)90133-V
- Lundin, K. E., Nilsen, E. M., & Nilsen, T. (2003). Serological and clinical findings in celiac disease. Gastroenterology, 124(5), 1186-1192.
- Maki, M., et al. (2003). Coeliac disease: Immunopathology, molecular genetics and clinical aspects. Journal of Clinical Pathology, 56(4), 199-205.
- Meresse, B., Cerf-Bensussan, N., & Pender, S. L. (2004). The role of tissue transglutaminase in celiac disease. Current Opinion in Gastroenterology, 20(3), 269-274.
- Meresse, B., et al. (2004). The immune response in celiac disease. Gut, 53(8), 1130-1136. https://doi.org/10.1136/gut.2003.035246
- Molberg, Ø., McAdam, S. N., Raki, M., & Kåre Rørvik, L. (1997). Gliadin-specific T cells in celiac disease. Journal of Immunology, 159(10), 5035-5042.
- Nussenzweig, M. C., & Nussenzweig, A. (2010). Origin of the B cell repertoire. Immunity, 33(4), 547-556.
- Nutt, S. L., Hodgkin, P. D., Tarlinton, D. M., & Corcoran, L. M. (2015). The generation of antibody-secreting plasma cells. Nature Reviews Immunology, 15(3), 160-171.
- Qiao, S. W., Bergseng, E., & Lundin, K. E. (2011). Immunopathogenesis of celiac disease: role of the immune response to gluten and TG2. Autoimmunity Reviews, 10(5), 289-295.
- Qiao, S. W., et al. (2011). Gluten-specific immune responses and celiac disease. Immunology and Cell Biology, 89(2), 180-187. https://doi.org/10.1038/icb.2010.80
- Schatz, D. G., et al. (1989). V(D)J recombination. Science, 246(4933), 669-676.
- Sollid, L. M., et al. (1989). Molecular basis of celiac disease. Nature, 338(6212), 290-295. https://doi.org/10.1038/338290a0
- Steinman, R. M. (2007). Dendritic cells: Understanding immunogenicity. European Journal of Immunology, 37(S1), 11-15.
- Su, S. H., et al. (2010). Early B cell development: Signaling and regulation. Immunological Reviews, 238(1), 32-52.
- Tollefsen, S., Øverland, A., & Ohlsson, H. (2006). Mechanisms of immune response in celiac disease. International Archives of Allergy and Immunology, 141(1), 25-33.
- Tonegawa, S. (1983). Somatic generation of antibody diversity. Nature, 302(5909), 575-581.
- Toellner, K. M., et al. (2002). T cell help for B cells: Signals and mechanisms of initiation. Immunological Reviews, 175(1), 153-162.
- Vader, W., et al. (2002). The immunology of celiac disease. Immunology Today, 23(3), 127-133.
- Vader, W., Molberg, O., & Lundin, K. E. (2002). The role of antibodies in the pathogenesis of celiac disease. Current Opinion in Immunology, 14(6), 701-708.
- Vader, W., et al. (2002). HLA-DQ2 and HLA-DQ8 and their role in celiac disease. Immunological Reviews, 185, 118-128. https://doi.org/10.1034/j.1600-065X.2002.01852.x
- Vader, W., van de Wal, Y., & Kooy, Y. M. (2003). Deamidated gliadin peptides trigger immune responses in celiac disease. The Journal of Clinical Investigation, 111(7), 1160-1170.